Relations of Homo sapiens ZBTB41 in Comparative Toxicogenomics Database, through Pathway Commons

ZBTB41 is affected by 2,3,7,8-tetrachlorodibenzodioxine [PMID 17101203, 21570461, 22298810]; Gold [PMID 25523186]; Resveratrol [PMID 23557933]; acrolein [PMID 32699268]; aflatoxin B1 [PMID 20106945, 27153756]; aflatoxin M1 [PMID 30928695]; all-trans-retinoic acid [PMID 33167477]; alpha-pinene [PMID 32699268]; antimycin A [PMID 33512557]; aristolochic acid A [PMID 33212167]; benzo[a]pyrene [PMID 27901495]; butanal [PMID 26079696]; cyclosporin A [PMID 20106945]; dicrotophos [PMID 28302478]; fenpyroximate [PMID 33512557]; indometacin [PMID 16984733]; methyl methanesulfonate [PMID 23649840]; niclosamide [PMID 36318118]; ozone [PMID 32699268]; perfluorooctane-1-sulfonic acid [PMID 27153767]; picoxystrobin [PMID 33512557]; tebufenpyrad [PMID 33512557]; urethane [PMID 28818685]; valproic acid [PMID 23179753, 25192806, 25979313, 27188386, 28001369, 29154799 and 1 more]; volatile organic compound [PMID 32699268].